Sinapoyl malate (cpd01849) in ModelSEED biochemistry

formula C15H14O9, charge -2, mass 338.0; SMILES COc1cc(/C=C/C(=O)[O-])cc(OC)c1OC(=O)[C@@H](O)CC(=O)[O-]; InChIKey SVOZVFTXNDIEBH-NWALNABHSA-L

Synonyms: (3S)-4-{4-[(E)-2-carboxylatoethenyl]-2,6-dimethoxyphenoxy}-3-hydroxy-4-oxobutanoate; (3S)-4-{4-[(E)-2-carboxylatovinyl]-2,6-dimethoxyphenoxy}-3-hydroxy-4-oxobutanoate; 3-(4-{[(2S)-3-carboxy-2-hydroxypropanoyl]oxy}-3,5-dimethoxyphenyl)acrylate; 3-(4-{[(2S)-3-carboxy-2-hydroxypropanoyl]oxy}-3,5-dimethoxyphenyl)prop-2-enoate; Sinapoyl-(S)-malate; sinapoyl (S)-malate; sinapoyl-(S)-malate

KEGG C02887; MetaCyc SINAPOYL-S-MALATE; ChEBI 57426

Formed in:
- L-Malate + 1-O-Sinapoyl-beta-D-glucose <=> D-Glucose + Sinapoyl malate (rxn02382, EC 2.3.1.92)
- L-Malate + 1-O-Sinapoyl-beta-D-glucose <=> beta-D-Glucose + Sinapoyl malate (rxn15399, EC 2.3.1.92)
- L-Malate + 1-O-Sinapoyl-beta-D-glucose <=> Sinapoyl malate + alpha-D-Glucose (rxn15400, EC 2.3.1.92)